Protein: Mef2c (myocyte enhancer factor 2C)
Organism: Mus musculus
Source: PhosphoSitePlus regulatory sites
Protein type: DNA-binding; Transcription factor
UniProt: Q8CFN5

Modified sites with a known effect (8):
- K4 acetylation: ____MGRkKIQITRI | function: molecular association, regulation | process: cell differentiation, induced; transcription, induced | other binding: DNA (induced) | PMID 18086704
- T20 phosphorylation: DERNRQVtFTKRKFG | domain SRF-TF | process: apoptosis, inhibited; transcription, altered | PMID 15735306
- S59 phosphorylation: NKLFQYAsTDMDKVL | process: transcription, induced | PMID 8663403
- S98 phosphorylation: KGLNGCDsPDPDADD | domain HJURP_C | function: molecular association, regulation | protein binding: PIN1 (induced) | note: Pin1 binding decreases MEF2C stability and its transcriptional activity | PMID 20801874
- S110 phosphorylation: ADDSVGHsPESEDKY | domain HJURP_C | function: molecular association, regulation | protein binding: PIN1 (induced) | note: Pin1 binding decreases MEF2C stability and its transcriptional activity | PMID 20801874
- S222 phosphorylation: GYGNPRNsPGLLVSP | process: cell cycle regulation; apoptosis, inhibited | note: enhanced maintenance of leukemia stem cells | PMID 29431698
- S240 phosphorylation: NKNIQAKsPPPMNLG | function: molecular association, regulation | protein binding: PIN1 (induced) | note: Pin1 binding decreases MEF2C stability and its transcriptional activity | PMID 20801874
- S396 phosphorylation: SIKSEPVsPPRDRTT | function: molecular association, regulation | protein binding: PIN1 (induced) | note: Pin1 binding decreases MEF2C stability and its transcriptional activity | PMID 20801874
